# ExpR regulon

Organism: Sinorhizobium meliloti 2011
Source: CollecTF

Repressed targets (2):
- SM2011_c00170: site AACCATGTTTATTATAGGGGCA at NC_020528.1:1995632-1995653, EMSA, GFP Promoter Fusion, Visual sequence inspection, PMID 19889097
- SM2011_c03015: site AACGGGACGCCCTGTCTTTTTG at NC_020528.1:713927-713948, Beta-gal reporter assay, EMSA, PMID 18842098

Regulator gene: Q92L12
